Possible Homo sapiens genes, matched automatically to the figure's text: LINGO1, AMIGO3, RHO, SEMA3A

Caption: Extrinsic inhibition of CNS axon regeneration. Oligodendrocytes express four membrane bound regeneration inhibitors: Sema4D, MAG, oMgp, and NogoA. Sema4D binds to the PlexinB1 receptor and the others bind to the Nogo-66 Receptor (NgR) complex expressed on the CNS axon. Each of these receptors signal growth cone collapse through the Rho/ROCK pathway. Invading meningeal cells in the glial scar secrete Sema3A molecules which associate with chondroitin sulfate proteoglycan (CSGP) glycosaminoglycan (GAG) side-chains and bind the PlexinA1 receptor to signal growth cone collapse through the activation of Ras. CSPG GAG chains, secreted by astrocytes and other cells, bind the PTPσ or the LAR receptor to signal growth cone collapse through the same Rho/ROCK pathway. Furthermore, the PTPσ and LAR receptors also signal back to the cell body to inhibit pro-regeneration signaling cascades.
Paper: Neuronal Redevelopment and the Regeneration of Neuromodulatory Axons in the Adult Mammalian Central Nervous System. Patrick Cooke, et al. Front Cell Neurosci. 2022;16:872501. PMC9074815, F4
Pathway figure: Neuronal Redevelopment and the Regeneration of Neuromodulatory Axons in the Adult Mammalian Central Nervous System
